pregnenolone + UDP-alpha-D-glucose = pregnenolone 3-beta-D-glucoside + UDP + H(+)
Rhea reaction RHEA:61824

Left side:
- pregnenolone: CHEBI:16581; formula C21H32O2, charge 0; SMILES CC(=O)[C@H]1CC[C@H]2[C@@H]3CC=C4C[C@@H](O)CC[C@]4(C)[C@H]3CC[C@]12C
- UDP-alpha-D-glucose [UDP-α-D-glucose(2−)]: CHEBI:58885; formula C15H22N2O17P2, charge -2; SMILES O=c1ccn([C@@H]2O[C@H](COP(=O)([O-])OP(=O)([O-])O[C@H]3O[C@H](CO)[C@@H](O)[C@H](O)[C@H]3O)[C@@H](O)[C@H]2O)c(=O)[nH]1
Right side:
- pregnenolone 3-beta-D-glucoside [pregnenolone 3-β-D-glucoside]: CHEBI:145044; formula C27H42O7, charge 0; SMILES CC(=O)[C@H]1CC[C@H]2[C@@H]3CC=C4C[C@@H](O[C@@H]5O[C@H](CO)[C@@H](O)[C@H](O)[C@H]5O)CC[C@]4(C)[C@H]3CC[C@]12C
- UDP [UDP(3−)]: CHEBI:58223; formula C9H11N2O12P2, charge -3; SMILES O=c1ccn([C@@H]2O[C@H](COP(=O)([O-])OP(=O)([O-])[O-])[C@@H](O)[C@H]2O)c(=O)[nH]1
- H(+) [hydron]: CHEBI:15378; formula H, charge 1; SMILES [H+]
Reaction SMILES (left to right): [H][C@@]12C/C=C3/C[C@@H](O)CC[C@]3(C)[C@@]1([H])CC[C@]1(C)[C@@H](C(C)=O)CC[C@@]21[H].O=C1C=CN([C@@H]2O[C@H](COP(=O)([O-])OP(=O)([O-])O[C@H]3O[C@H](CO)[C@@H](O)[C@H](O)[C@H]3O)[C@@H](O)[C@H]2O)C(=O)N1>>[H][C@@]12C/C=C3/C[C@@H](O[C@@H]4O[C@H](CO)[C@@H](O)[C@H](O)[C@H]4O)CC[C@]3(C)[C@@]1([H])CC[C@]1(C)[C@@H](C(C)=O)CC[C@@]21[H].O=C1C=CN([C@@H]2O[C@H](COP(=O)([O-])OP(=O)([O-])[O-])[C@@H](O)[C@H]2O)C(=O)N1.[H+]
Status: approved, chemically balanced.
Gene Ontology function: GO:0016906 sterol 3-beta-glucosyltransferase activity
Specific form of: a sterol + UDP-alpha-D-glucose = a sterol 3-beta-D-glucoside + UDP + H(+) (RHEA:22724)

Literature: PMID:17324374, PMID:17293176
